Transport, Endoplasmic Reticular in an unnamed organism
Subsystem of Thomas2014 - The effect of aspirin resistance on platelet metabolism (constraint-based modelling) (BioModels MODEL1401290000), a genome-scale metabolic model of an unnamed organism. It holds 15 reactions and 2 genes.

reaction | equation | compartment | EC | gene rule | PMID
intracellular transport | arachidonic acid cytosol [cytosol] <-> arachidonic acid ER [endoplasmic reticulum] | several | - | - | -
glucose 6-phosphate endoplasmic reticular transport via diffusion | D-Glucose 6-phosphate cytosol [cytosol] <-> D-Glucose 6-phosphate ER [endoplasmic reticulum] | several | - | 2542 | -
glucuronate endoplasmic reticular transport | D-Glucuronate cytosol [cytosol] -> D-Glucuronate ER [endoplasmic reticulum] | several | - | - | -
glucose transport, endoplasmic reticulum | D-Glucose cytosol [cytosol] <-> D-Glucose ER [endoplasmic reticulum] | several | - | - | -
intracellular transport | L-Glutamate cytosol [cytosol] <-> L-Glutamate ER [endoplasmic reticulum] | several | - | - | -
glutathione transport via diffusion | Reduced glutathione cytosol [cytosol] <-> Reduced glutathione ER [endoplasmic reticulum] | several | - | - | -
L-gulonate endoplasmic reticular export | L-Gulonate ER [endoplasmic reticulum] -> L-Gulonate cytosol [cytosol] | several | - | - | -
H transporter, endoplasmic reticulum | H+ cytosol [cytosol] <-> H+ ER [endoplasmic reticulum] | several | - | - | -
leukotriene intracellular transport | Leukotriene A4 cytosol [cytosol] <-> Leukotriene A4 ER [endoplasmic reticulum] | several | - | - | -
leukotriene intracellular transport | Leukotriene D4 cytosol [cytosol] <-> Leukotriene D4 ER [endoplasmic reticulum] | several | - | - | -
NADPH transporter, endoplasmic reticulum | Nicotinamide adenine dinucleotide phosphate - reduced cytosol [cytosol] -> Nicotinamide adenine dinucleotide phosphate - reduced ER [endoplasmic reticulum] | several | - | - | -
NADP transporter, endoplasmic reticulum | Nicotinamide adenine dinucleotide phosphate ER [endoplasmic reticulum] -> Nicotinamide adenine dinucleotide phosphate cytosol [cytosol] | several | - | - | -
O2  transport, endoplasmic reticulum | O2 cytosol [cytosol] <-> O2 ER [endoplasmic reticulum] | several | - | - | -
phosphate transport, endoplasmic reticulum | Phosphate ER [endoplasmic reticulum] <-> Phosphate cytosol [cytosol] | several | - | 2544 | -
thromboxane A2 intracellular transport | Thromboxane A2 cytosol [cytosol] <-> Thromboxane A2 ER [endoplasmic reticulum] | several | - | - | -